Pathway figure: Correlation between TCM syndrome differentiation of NAFLD and NLRP3 molecular targets
Paper: TCM‐Guided Targeted Therapies Against NLRP3 Inflammasome in NAFLD. Yanxia Zhang, et al. Immun Inflamm Dis. 2026 Jun;14(6). PMC13275993, F2
Automatic matches of the figure's words to Homo sapiens gene names (unchecked): NLRP3, TLR4, GSDMD

Caption: Correlation between TCM syndrome differentiation of NAFLD and NLRP3 molecular targets. This schematic summarizes the core TCM syndromes of NAFLD (phlegm‐damp retention, damp‐heat accumulation, qi stagnation with blood stasis, and liver qi stagnation) and their corresponding NLRP3 activation modes, as well as the key molecular pathways/mediators involved in each syndrome. It clarifies the molecular basis of TCM syndromes centered on NLRP3 inflammasome, providing a visual framework for syndrome‐guided precision targeting of NLRP3‐mediated hepatic inflammation in NAFLD
